A KEGG ortholog group

Reactions catalysed
- S-Adenosyl-L-methionine + Xanthosine <=> S-Adenosyl-L-homocysteine + 7-Methylxanthosine (R07917)

Pathways
- Caffeine metabolism (map00232)
- Metabolic pathways (map01100)
- Biosynthesis of secondary metabolites (map01110)

Functional classification
- Enzymes > 2. Transferases > 2.1  Transferring one-carbon groups > 2.1.1  Methyltransferases > 2.1.1.158  this ortholog

The ortholog described above: 7-methylxanthosine synthase
KEGG ortholog K12729
Symbol: XMT
EC: 2.1.1.158

References
- Uefuji H et al. Molecular cloning and functional characterization of three distinct N-methyltransferases involved in the caffeine biosynthetic pathway in coffee plants. Plant Physiol 132:372-80 (2003) doi:10.1104/pp.102.019679
- McCarthy AA et al. Cloning, expression, crystallization and preliminary X-ray analysis of the XMT and DXMT N-methyltransferases from Coffea canephora (robusta). Acta Crystallogr Sect F Struct Biol Cryst Commun 63:304-7 (2007) doi:10.1107/S1744309107009268
